CABP1 (calcium binding protein 1)
Homo sapiens, PhosphoSitePlus regulatory sites

Protein type: Adaptor/scaffold; Calcium-binding; Inhibitor
UniProt: Q9NZU7

Modified sites with a known effect (1):
- S323 phosphorylation: TNGDGEIsTSELREA | domain EF-hand_7 | function: activity, induced | PMID 14685260
